MNXR178220: RXN-11281.c

Reaction: H2 (MNXM1108018) + alpha-terpinyl cation (MNXM89512) = neryl cation (MNXM588080)
Not balanced or not checked.
Compounds:
- H2 (MNXM1108018; chebi:18276), H2, charge 0, SMILES [H][H]
- alpha-terpinyl cation (MNXM89512; metacycM:CPD-12228), C10H17, charge 1, SMILES CC1=CC[C@@H]([C+](C)C)CC1
- neryl cation (MNXM588080; seedM:cpd28739)

The same reaction in each source database:
- ModelSEED rxn28181 (RXN-11281.c): neryl cation = H2 + alpha-terpinyl cation
